Target: KRT80
Organism: Homo sapiens
Identifier: Q6KB66
Protein name: Keratin, type II cytoskeletal 80

Regulation collected from pathway and interaction resources:
1. TP73 (Tumor protein p73) regulates transcription of KRT80 [HTRIdb; PMID 21245298]
2. hsa-miR-143 targets the mRNA of KRT80 [miRTarBase; PMID 32623445]
3. Binding partners, no direction known: KRT19 [HuRI, IntAct; PMID 32296183]; KRT32 [HuRI, IntAct; PMID 32296183]

Intercellular roles and location: intracellular